Compound: 1-Methylestra-1,3,5(10)-triene-3,17beta-diol
KEGG compound C15315
Also called: 1-Methylestradiol

## Properties
- Formula: C19H26O2
- Exact mass: 286.1933
- Mol weight: 286.4085

## Cross-references
- PubChem: 17396312
- ChEBI: 79817
- NIKKAJI: J108.083K
